Organism: Pseudomonas aeruginosa PAO1
Source: PAMDB

## Proteins
4-aminobutyrate aminotransferase (gabT, PA0266); Acetolactate synthase isozyme 3 large subunit (ilvI, PA4696); Acetolactate synthase isozyme 3 small subunit (ilvH, PA4695); Acetyl-CoA acetyltransferase (atoB, PA2001); Fatty acid oxidation complex subunit alpha (fadB, PA3014); Pyruvate dehydrogenase E1 component (aceE, PA5015); Succinate dehydrogenase flavoprotein subunit (sdhA, PA1583); Succinate dehydrogenase iron-sulfur subunit (sdhB, PA1584); Succinate-semialdehyde dehydrogenase [NADP+] (gabD, PA0265)

## Metabolites
(R)-Malate; 2-Acetolactate; 3-Hydroxybutyryl-CoA; Acetaldehyde; Acetic acid; Acetoacetyl-CoA; Acetyl-CoA; Aldehyde; Butanal; Carbon dioxide; Coenzyme A; Crotonoyl-CoA; Formic acid; Fumaric acid; Hydrogen ion; Hydroquinone; L-Glutamate; NAD; NADH; NADP; NADPH; Oxoglutaric acid; Pyruvic acid; Quinone; Succinic acid; Succinic acid semialdehyde; Thiamine pyrophosphate; Water; alpha-Ketoglutarate; gamma-Aminobutyric acid

Pathway: Butanoate metabolism (pae00650)